Organisms with evidence: Escherichia coli str. K-12 substr. MG1655, Saccharopolyspora spinosa, Haloferax volcanii, Streptomyces antibioticus, Saccharopolyspora erythraea NRRL 2338, Escherichia coli, Streptomyces sp. KCTC 0041BP, Aneurinibacillus thermoaerophilus, Streptomyces venezuelae, Actinoalloteichus caeruleus, Streptomyces argillaceus, Streptomyces ravidus, Streptomyces fradiae, Streptomyces peucetius subsp. caesius, Sulfurisphaera tokodaii, Micromonospora megalomicea, Streptomyces venezuelae ATCC 10712, Arabidopsis thaliana
Source: MetaCyc
The source copy stores no step order; order and directions below are inferred from shared metabolites.

Steps:
1. dTTP + α-D-glucopyranose 1-phosphate + H+ => dTDP-α-D-glucose + diphosphate (EC 2.7.7.24)
   enzyme: dTDP-glucose pyrophosphorylase [Escherichia coli], encoded by rffH (b3789); located in cytosol
   enzyme: glucose-1-phosphate thymidylyltransferase [Saccharopolyspora spinosa], encoded by gtt (Q93EK1)
   enzyme: glucose-1-phosphate thymidylyltransferase [Haloferax volcanii], encoded by agl11 (HVO_2057)
   enzyme: glucose-1-phosphate thymidylyltransferase [Streptomyces antibioticus], encoded by oleS (Q9RR29)
   enzyme: glucose-1-phosphate thymidylyltransferase [Saccharopolyspora erythraea], encoded by rfbA (A4FPS2)
   enzyme: glucose-1-phosphate thymidylyltransferase [Escherichia coli], encoded by rmlA (Q6E7F3)
   enzyme: glucose-1-phosphate thymidylyltransferase [Streptomyces sp. KCTC 0041BP], encoded by gerD (Q331R2)
   enzyme: glucose-1-phosphate thymidylyltransferase [Aneurinibacillus thermoaerophilus], encoded by rmlA (Q6T1W3)
   enzyme: glucose-1-phosphate thymidylyltransferase [Streptomyces venezuelae], encoded by desIII (Q9ZGH2), jadQ
   enzyme: glucose-1-phosphate thymidylyltransferase [Actinoalloteichus caeruleus], encoded by novV (Q9L9E6)
   enzyme: dTDP-glucose pyrophosphorylase [Escherichia coli], encoded by rfbA (b2039); cofactors: Mg2+; inhibited by UDP-D-glucose (competitive), diphosphate, dTDP-β-L-rhamnose, dTDP-α-D-glucose; located in cytosol
   enzyme: glucose-1-phosphate thymidylyltransferase, gene not recorded
   enzyme: glucose-1-phosphate thymidylyltransferase [Streptomyces argillaceus], encoded by mtmD (Q194R4)
   enzyme: glucose-1-phosphate thymidylyltransferase [Streptomyces ravidus], encoded by ravd (D1H0J0)
   enzyme: glucose-1-phosphate thymidylyltransferase [Streptomyces fradiae], encoded by tylA1 (Q54143)
   enzyme: glucose-1-phosphate thymidylyltransferase [Streptomyces peucetius subsp. caesius], encoded by dnmL (C6K8M0)
   enzyme: glucose-1-phosphate thymidylyltransferase [Sulfolobus tokodaii], encoded by ST0452 (STK_04520); cofactors: Mg2+
   enzyme: glucose-1-phosphate thymidylyltransferase [Micromonospora megalomicea], encoded by megL
2. dTDP-α-D-glucose => H2O + dTDP-4-dehydro-6-deoxy-α-D-glucopyranose (EC 4.2.1.46)
   enzyme: dTDP-glucose 4,6-dehydratase [Streptomyces sp. KCTC 0041BP], encoded by gerE (Q331R3); cofactors: NAD+
   enzyme: dTDP-glucose 4,6-dehydratase [Escherichia coli], encoded by rmlB (Q6E7F4)
   enzyme: dTDP-glucose 4,6-dehydratase [Aneurinibacillus thermoaerophilus], encoded by rmlB (Q6T1W2)
   enzyme: dTDP-glucose 4,6-dehydratase [Streptomyces venezuelae], encoded by desIV (Q9ZGH3), jadT (Q939Q5)
   enzyme: dTDP-glucose 4,6-dehydratase [Actinoalloteichus caeruleus], encoded by novT (Q9L9E8)
   enzyme: dTDP-glucose 4,6-dehydratase, gene not recorded
   enzyme: dTDP-glucose 4,6-dehydratase [Streptomyces fradiae], encoded by tylA2 (Q54144)
   enzyme: dTDP-glucose 4,6-dehydratase [Escherichia coli], encoded by rfbB (b2041); cofactors: NAD+; inhibited by R'C(R)SH, dTDP-6-deoxy-α-D-glucose (competitive); located in cytosol
   enzyme: dTDP-glucose 4,6-dehydratase [Streptomyces argillaceus], encoded by mtmE (Q194R3)
   enzyme: dTDP-D-glucose 4,6-dehydratase [Streptomyces peucetius subsp. caesius], encoded by dnmM (Q9R5L1); cofactors: NAD+
   enzyme: dTDP-glucose 4,6-dehydratase [Streptomyces ravidus], encoded by ravE (D1H0J1); cofactors: NAD+
   enzyme: dTDP-glucose 4,6-dehydratase [Streptomyces antibioticus], encoded by oleE (Q9RR28)
   enzyme: dTDP-glucose-4,6-dehydratase [Haloferax volcanii], encoded by agl12 (HVO_2059)
   enzyme: dTDP-glucose 4,6-dehydratase [Saccharopolyspora erythraea], encoded by gdh (Q54116); cofactors: NAD+; inhibited by dTTP (competitive), dTDP (competitive)
   enzyme: dTDP-glucose 4,6-dehydratase [Escherichia coli], encoded by rffG (b3788); cofactors: NAD+; located in cytosol
   enzyme: dTDP-glucose 4,6-dehydratase [Saccharopolyspora spinosa], encoded by gdh (Q93EK0); activated by NAD+
   enzyme: dTDP-glucose 4,6-dehydratase [Micromonospora megalomicea], encoded by megM
3. dTDP-4-dehydro-6-deoxy-α-D-glucopyranose => dTDP-4-dehydro-β-L-rhamnose (EC 5.1.3.13)
   enzyme: dTDP-4-dehydrorhamnose 3,5-epimerase [Escherichia coli], encoded by rfbC (b2038); located in cytosol
   enzyme: dTDP-4-dehydrorhamnose 3,5-epimerase [Streptomyces peucetius subsp. caesius], encoded by dnmU (O33707)
   enzyme: dTDP-4-keto-6-deoxyglucose 3,5-epimerase [Saccharopolyspora spinosa], encoded by epi (Q93EK2)
   enzyme: dTDP-4-dehydro-6-deoxy-glucose-3,5-epimerase [Haloferax volcanii], encoded by agl13 (HVO_2056)
   enzyme: dTDP-α-L-rhamnose synthase [Arabidopsis thaliana], encoded by UER1 (At1g63000)
   enzyme: dTDP-4-dehydro-6-deoxy-α-D-glucose 3,5-epimerase [Actinoalloteichus caeruleus], encoded by novW (Q9L9E5)
4. S-adenosyl-L-methionine + dTDP-4-dehydro-β-L-rhamnose => dTDP-4-dehydro-5-methyl-β-L-rhamnose + S-adenosyl-L-homocysteine + H+ (EC 2.1.1.-)
   enzyme: dTDP-4-dehydro-β-L-rhamnose C5-methyltransferase [Actinoalloteichus caeruleus], encoded by novU (Q9L9E7)
5. dTDP-4-dehydro-5-methyl-β-L-rhamnose + NADH + H+ => dTDP-4-O-demethyl-β-L-noviose + NAD+ (EC 1.1.1.-)
   enzyme: dTDP-4-dehydro-5-methyl-L-rhamnose 4-ketoreductase [Actinoalloteichus caeruleus], encoded by novS (Q9L9E9); cofactors: Mg2+

Genes (39): rffH, gtt, agl11, oleS, rfbA, rmlA, gerD, desIII, novV, mtmD, ravd, tylA1, dnmL, ST0452, megL, jadQ, gerE, rmlB, desIV, novT, tylA2, rfbB, jadT, mtmE, dnmM, ravE, oleE, agl12, gdh, rffG, megM, rfbC, dnmU, epi, agl13, UER1, novW, novU, novS

Pathway name: dTDP-4-O-demethyl-β-L-noviose biosynthesis

Identifier: PWY-7301
Synonyms: dTDP-4-O-demethyl-β-L-noviose biosynthesis
Pathway class: dTDP-sugar Biosynthesis
Part of: superpathway of novobiocin biosynthesis
Expected taxonomic range: Actinobacteria
